7-O-beta-D-glucosyl-7-hydroxyflavone (cpd25059) in ModelSEED biochemistry

formula C21H20O8, charge 0, mass 400.0; SMILES O=c1cc(-c2ccccc2)oc2cc(O[C@@H]3O[C@H](CO)[C@@H](O)[C@H](O)[C@H]3O)ccc12; InChIKey RZLRADQNIZRGRA-YMQHIKHWSA-N

MetaCyc CPD-8144

Formed in:
- 7-Hydroxyflavone + UDP-GLUCOSE <=> UDP + 7-O-beta-D-glucosyl-7-hydroxyflavone (rxn24849, EC 2.4.1.-)
- UDP-glucose + 7-Hydroxyflavone <=> UDP + 7-O-beta-D-glucosyl-7-hydroxyflavone (rxn37354, EC 2.4.1.-)
Consumed in:
- Malonyl-CoA + 7-O-beta-D-glucosyl-7-hydroxyflavone <=> CoA + 7-hydroxyflavone 7-O-(6-malonyl-beta-D-glucoside) (rxn24851)